Atazanavir Sulfate
Rattus norvegicus, Comparative Toxicogenomics Database, MeSH D000069446

Atazanavir Sulfate results in decreased activity of protein:
- Pon1 (PMID 27378623)

Effects on cell and tissue processes:
- Atazanavir Sulfate results in increased cholesterol biosynthetic process, in Plasma (PMID 27378623)
- Atazanavir Sulfate results in increased homocysteine biosynthetic process, in Plasma (PMID 27378623)
- Atazanavir Sulfate results in increased triglyceride biosynthetic process, in Plasma (PMID 27378623)
